Pathway figure: Sex differences in renal mitochondrial function: a hormone-gous opportunity for research
Paper: Sex differences in renal mitochondrial function: a hormone-gous opportunity for research. Regina F. Sultanova, et al. Am J Physiol Renal Physiol. 2020 Dec 1;319(6):F1117-F1124. PMC7792688, F1

Caption: Schematic illustration of the role that estrogens play in mitochondrial bioenergetics. Estrogen affects mitochondria bioenergetics through two different pathways. In a genomic pathway, estrogen binds to estrogen receptor (ER)α or ERβ, which induces dimerization of the receptors and translocation of the whole complex to the nucleus. In the nucleus, the dimer of the receptors binds to estrogen response elements (ERE) and affects transcription of nuclear-encoded mitochondrial genes. ERα and ERβ have been shown to localize in mitochondria, but it is yet unclear if the complex can directly regulate transcription of mtDNA-encoded genes. The “nongenomic pathway” involves rapid activation of various kinases (for instance, MAPK or phosphatidylinositol 3-kinase) by membrane-associated ERs, which in turn can affect mitochondrial function. Both ER-associated pathways regulate different parameters of mitochondrial bioenergetics, such as biogenesis, energy balance, antioxidant capacity, formation and stability of the mitochondria transition pore (mPTP), ATP and reactive oxygen species (ROS) production, and Ca2+ handling, all of which are important for renal physiology, and especially so in disease states.
